kif17 (ZFIN:ZDB-GENE-080724-12)
GO-CAM causal activity model. Organism: Danio rerio.

Annotated activities:
- kif17 acts causally upstream of or within plasma membrane bounded cell projection organization [mutant phenotype: PMID 18304522]
- kif17 acts causally upstream of or within photoreceptor cell outer segment organization [mutant phenotype: PMID 28341548]
- kif17 acts causally upstream of or within eye photoreceptor cell development [mutant phenotype: PMID 18304522]
Other statements:
- kif17 (located in axoneme) [direct assay: PMID 18304522]
- kif17 (located in ciliary basal body) [direct assay: PMID 18304522]
- kif17 (part of kinesin complex) [direct assay: PMID 19384852]